Possible Homo sapiens genes, matched automatically to the figure's text: FOXO1, CRTC2, FAS

Paper: PMC3659569
Pathway figure: Ginseng and Diabetes: The Evidences from In Vitro, Animal and Human Studies
